SARS‐CoV‐2 and the possible connection to ERs, ACE2, and RAGE: Focus on susceptibility factors
SARS‐CoV‐2 and the possible connection to ERs, ACE2, and RAGE: Focus on susceptibility factors. Roberta Sessa Stilhano, et al. FASEB J. 2020 Sep 23 ;34(11):14103-14119. PMC7537138, F4

Integrated signaling pathway and summary of events promoted by SARS‐CoV‐2 infection in human cells. This scheme describes the cellular response to SARS‐CoV‐2 entry into the cell mediated by ACE2, which can be modulated by estrogen signaling via transcriptional pathway. Under a pro‐inflammatory response, RAGE can be stimulated by AGE, PAMP, S100A, or HMGB1, which activates NADPH and PLC (phospholipase C). NADPH elevates intracellular ROS levels, which may act in the PI3K‐AKT or AGT (angiotensin) pathway. The PLC activates the PKC, which activates the signaling pathways of ERK 1/2, JNK, and PI3K‐AKT. This results in activation of NF‐κB and ERK 1/2 that ends in AP1 and gene transcription. Regarding renin‐angiotensin signaling, AGT and AngA (angiotensin A) stimulate ATR1, leading to the activation of PI3K‐AKT signaling pathway, promoting eNOS release. In turn, ATR1 also activates the SRC (proto‐oncogene non‐receptor tyrosine kinase), which activates Shc‐Ras and finally MEK‐ERK 1/2, heading to gene transcription. The estrogen pathway can also interfere with the internalization of SARS‐CoV‐2, due to its modulation of ACE2 gene transcription via Raf‐MEK‐ERK 1/2 pathway, which can be mediated by nuclear membrane receptors or associated with G protein. Adapted from KEGG (Kyoto Encyclopedia of Genes and Genomes) and Xiang et al Therefore, according to literature data, here, we propose that estrogen receptors activation may participate in modulation of ACE2 levels and modulation of RAGE cell response, which in turn could reduce inflammation in COVID‐19

Possible Homo sapiens genes, matched automatically to the figure's text: UNK, ACE2, SRC, AGT, CAT
Possible Mus musculus genes, matched automatically to the figure's text: ac, gs, Gs, Unk, Ace2, Src, Agt, sho, ras, Cat
